SPOA0336 regulon
Silicibacter pomeroyi DSS-3, RegPrecise 3

Biological process: Sugar utilization
Regulator family: LacI
Regulator locus tag: SPOA0336
Regulog: SPOA0336 - Rhodobacterales
Regulator type: Transcription factor
Size: 6 genes in 2 operons
Method: comparative genomics reconstruction; positions are relative to the first gene's start codon

Regulated operons:
Operon SPOA0335-SPOA0334-SPOA0333-COG0129-kdgK
  Sites: AAATGATTGCGCAACCATTA at -81 (score 6); AAATGATTGCGCAACCATTT at -58 (score 6.1)
  SPOA0335: TRAP dicarboxylate family transporter, DctP subunit
  SPOA0334: TRAP dicarboxylate family transporter, DctQ subunit
  SPOA0333: TRAP dicarboxylate family transporter, DctM subunit
  COG0129 (SPOA0332): L-arabinonate dehydratase
  kdgK (SPOA0331): 2-dehydro-3-deoxygluconate kinase (EC 2.7.1.45)
Operon SPOA0336
  Sites: AAATGGTTGCGCAATCATTT at -87 (score 6.1); TAATGGTTGCGCAATCATTT at -64 (score 6)
  SPOA0336: Transcriptional regulator, LacI family
